Polypeptide chain elongation in Bartonella bacilliformis (strain ATCC 35685 / KC583 / Herrer 020/F12,63)

Class: Protein biosynthesis

Member: Elongation factor P, gene efp (BARBAKC583_0158), UniProt A1UR93
  Location: Cytoplasm
  Function: Involved in peptide bond synthesis. Stimulates efficient translation and peptide-bond synthesis on native or reconstituted 70S ribosomes in vitro. Probably functions indirectly by altering the affinity of the ribosome for aminoacyl-tRNA, thus increasing their reactivity as acceptors for peptidyl transferase.
  Evidence for the pathway: by sequence model
